MNXR131678: aldehyde dehydrogenase (NAD(+))

Reaction: NADH (MNXM10) + Carboxyethyl spermidine (MNXM167392) = N-(3-Aminopropyl)-N'-(3-propanal)-1,4-diaminobutane (MNXM168385) + NAD(+) (MNXM8) + H2O (WATER)
Not balanced or not checked.
Compounds:
- NADH (MNXM10; chebi:57945), C21H27N7O14P2, charge -2, SMILES NC(=O)C1=CN([C@@H]2O[C@H](COP(=O)([O-])OP(=O)([O-])OC[C@H]3O[C@@H](N4C=NC5=C4N=CN=C5N)[C@H](O)[C@@H]3O)[C@@H](O)[C@H]2O)C=CC1
- Carboxyethyl spermidine (MNXM167392; sabiorkM:28266)
- N-(3-Aminopropyl)-N'-(3-propanal)-1,4-diaminobutane (MNXM168385; sabiorkM:28267)
- NAD(+) (MNXM8; chebi:57540), C21H26N7O14P2, charge -1, SMILES NC(=O)C1=CC=C[N+]([C@@H]2O[C@H](COP(=O)([O-])OP(=O)([O-])OC[C@H]3O[C@@H](N4C=NC5=C4N=CN=C5N)[C@H](O)[C@@H]3O)[C@@H](O)[C@H]2O)=C1
- H2O (WATER; mnx:WATER), H2O, charge 0, SMILES [H]O[H]
EC numbers: 1.2.1.3 (aldehyde dehydrogenase (NAD(+)))

The same reaction in each source database:
- SABIO-RK 13013: NAD+ + H2O + N-(3-Aminopropyl)-N'-(3-propanal)-1,4-diaminobutane = NADH + H+ + Carboxyethyl spermidine
